Ortholog: 5-hydroxydodecatetraenal 1-aminotransferase
KEGG ortholog K23397
Symbol: cpkG
EC: 2.6.1.115

Reactions catalysed
* (2E,5S,6E,8E,10E)-1-Aminododeca-2,6,8,10-tetraen-5-ol + Pyruvate <=> (2E,5S,6E,8E,10E)-5-Hydroxydodeca-2,6,8,10-tetraenal + L-Alanine (R12343)

Functional classification
* KEGG Orthology (KO) > Not Included in Pathway or Brite > Unclassified: metabolism > Enzymes with EC numbers
* Enzymes > 2. Transferases > 2.6  Transferring nitrogenous groups > 2.6.1  Transaminases > 2.6.1.115  5-hydroxydodecatetraenal 1-aminotransferase

Cross-references
* COG: COG4992

References
* Pawlik K et al. A cryptic type I polyketide synthase (cpk) gene cluster in Streptomyces coelicolor A3(2). Arch Microbiol 187:87-99 (2007) doi:10.1007/s00203-006-0176-7
